Organism: Streptococcus uberis (strain ATCC BAA-854 / 0140J)

Member: Queuine tRNA-ribosyltransferase, gene tgt (SUB1711), UniProt B9DVZ9, EC 2.4.2.29
  7-aminomethyl-7-carbaguanine + guanosine(34) in tRNA = 7-aminomethyl-7-carbaguanosine(34) in tRNA + guanine [RHEA:24104]
  Cofactors: Zn(2+)
  Evidence for the pathway: by sequence model

Pathway: tRNA-queuosine biosynthesis (trna modification) in Streptococcus uberis (strain ATCC BAA-854 / 0140J).
